Organism: Pseudomonas aeruginosa PAO1
Location: Cytoplasmic
General function: regulation of transcription, DNA-templated
Specific function: sequence-specific DNA binding transcription factor activity

Protein: probable transcriptional regulator (PA1309)